Type: protein
Organism: Homo sapiens

Curated causal relations that act on it:
- [this protein] ([this protein]) up-regulates the activity of [this protein] by binding.
  Evidence (PMID 11029584; Homo sapiens): These experiments lead to the conclusion that the full-length Brn-2 protein can interact with full-length Brn-2. Assay of homodimerization properties of Brn-2 protein on the b2s1 dimer recognition sequence also demonstrated cooperativity, indicating that protein-protein contacts would be important for synergistic interactions between the Brn-2 subunits.
- POU3F4 (POU domain, class 3, transcription factor 4) up-regulates the activity of [this protein] by binding.
  Evidence (PMID 9105675; in vitro): POU proteins (Brain-1, Brain-2, Brain-4 and SCIP) serve as transcriptional transactivators. if they were to form homomeric and heteromeric complexes with each other, depending on the particular combination, they might have different DNA-binding specificities and, thus, activate different genes.

Regulated entity: POU3F2
Identifier: P20265
Protein name: POU domain, class 3, transcription factor 2